GC-independent pathway for high-affinity IgE generation under persistent allergen exposure
Multiple roads to IgE memory: A pluralistic model of IgE immunity. Shweta Chaudhary, et al. Cell Rep. 2026 May 26;45(5). PMC13234847, F2

Under conditions of recurrent allergen exposure, allergen-bearing migratory dendritic cells (mDCs) accumulate in interfollicular regions and at the T-B border, creating antigen-rich niches outside germinal centers (GCs). In these non-GC environments, allergen-specific B cells receive IL-4/IL-13 help from non-GC Tfh cells, undergo IgE class-switch recombination, and subsequently engage in clonal expansion, somatic hypermutation (SH), and antibody-secreting cells under conditions of sustained allergen stimulation, providing a mechanism for IgE affinity maturation despite the scarcity of IgE+ cells within GCs
